Relations between molecules in a Homo sapiens pathway from Biofactoid.
These relations were computed from reaction records, so a cited paper may support only one of the underlying steps.

IFNG controls expression of HMGB1.

Genes (2): HMGB1, IFNG

Pathway: TIRAP drives myelosuppression through an Ifnγ-Hmgb1 axis that disrupts the endothelial niche in mice.